phosphate acetyltransferase / phosphate propionyltransferase (Phosphate acetyltransferase, pta, UniProt P0A9M8)

Organism: Escherichia coli K-12
EC: 2.3.1.8
Copies in the complex: 6

Function:
Involved in phosphate acetyltransferase activity. Acetyl-CoA + phosphate = CoA + acetyl phosphate.

Reactions catalysed:
Propionyl-CoA + Phosphate => Coenzyme A + propanoyl phosphate
Acetyl-CoA + Phosphate => Coenzyme A + Acetylphosphate